EC 1.14.13.202: methyl farnesoate epoxidase (BRENDA)
Class: Oxidoreductases > Acting on paired donors, with incorporation or reduction of molecular oxygen > With NADH or NADPH as one donor, and incorporation of one atom of oxygen into the other donor
Synonyms: CYP15A1, CYP15A1 protein, EcMFE, methylfarnesoate epoxidase, MFE